pinx1 (ZFIN:ZDB-GENE-030515-2)
GO-CAM causal activity model. Organism: Danio rerio.

Annotated activities:
- pinx1 has protein binding [PMID 18583067]
- pinx1 has telomerase inhibitor activity [PMID 18583067]
Other statements:
- pinx1 (located in nucleolus) [PMID 18583067]